# TIM8B-TIM13 mitochondrial intermembrane space protein transporter complex
Type: complex
Organism: Homo sapiens
Identifier: SIGNOR-C708
Members: TIMM13, TIMM8B

Targets:
TIM8B-TIM13 mitochondrial intermembrane space protein transporter complex (complex) up-regulates the activity of Cytochrome c oxidase-Mitochondrial respiratory chain complex IV (complex) by binding. PMID 37272231